LncRNA/pseudogene–miRNA–mRNA ceRNA network in CRC
LncRNA H19 regulates PI3K–Akt signal pathway by functioning as a ceRNA and predicts poor prognosis in colorectal cancer: integrative analysis of dysregulated ncRNA-associated ceRNA network. Min-Er Zhong, et al. Cancer Cell Int. 2019;19:148. PMC6543669, F2

The lncRNA/pseudogene–miRNA–mRNA ceRNA network in CRC. The blue ellipses represent mRNAs, the purple rectangles represent miRNAs, the green diamonds represent lncRNAs, and and the green hexagon represents pseudogenes. There are 10 lncRNAs, 5 pseudogenes, 122 mRNAs, 39 miRNAs, and 433 interactions included in this ceRNA network. LncRNAs, pseudogenes, miRNAs, and mRNAs interact with each other through shared MREs

Text mining of the figure suggests these Homo sapiens genes: UST, LPAR1, VAMP2, TTLL7, DSN1, PITX2, TARBP1, TNS1, EDIL3, MYLK, NRG1, MEIS1, ZNF655, FGFR2, CDC14A, MAGI2-AS3, ADAMTSL3, APC, ZNF662, RIPOR2, SNHG1, PCDH7, LMO3, MIR421, PI15, RASSF2, ANKRD44, SORBS2, ARNT2, OLFM1, PLEK, ZFP82, ADAMTS1, OSBPL1A, CBX7, RBM28, BUB1, FST, NCAM1, ARHGEF19, KCNQ1OT1, WWTR1, STX1A, LDHAP4, DAPK1, KCTD12, SNRPF, HELLS, HAPLN3, TMPRSS3, ARHGAP39, SNHG20, NAPSB, CIDEC, SCML1, GAPDHP65, SNHG15, PID1, GGCT, DIO2, SIDT2, CYP26B1, CD48, BCL2, PLPP3, ABCB6, SOX12, FGF2, AKT3, SNCG, ZER1, MIR17HG, H19, FGFR1, RUNDC3B, RPLP0P2, SVEP1, CPEB2, FOSL1, HOMER1, CSF1, FGF7, AGAP3, SLC30A4, SRPX, SCARA3, SPART, SOBP, RNF125, AMOTL1, GNAL, CHPF, STC1, EPHB4, HSP90AB2P, TSPAN18, ATP11A, HECW2, ZEB1, SATB2, LRP11, DPYSL3, BNC2, PMEPA1, ATP8B2, NTN1, L1CAM, RIMS3, KCTD1
